bcr signaling pathway

Organism: Homo sapiens
Source: BioCarta (as imported by the Pathway Interaction Database) bcrpathway

Outcomes:
- re-entry into mitotic cell cycle: activators (+): AP-1 {active}
- re-entry into mitotic cell cycle: activators (+): NFATc {active}
- re-entry into mitotic cell cycle: activators (+): ELK-1 (ELK1) {active}

Steps (the source gives no order; links and order are inferred where one step's product is used by another):

Reaction 1: Complex assembly
B-cell antigen [extracellular region] + BCR complex => B-cell antigen/BCR complex
Where:
  BCR complex = complex of BCR, 2 CD79A, 2 CD79B
  B-cell antigen/BCR complex = complex of BCR, B-cell antigen, 2 CD79A, 2 CD79B
Leads to: step 2

Reaction 2: Complex assembly
BTK + LYN + BLNK + B-cell antigen/BCR complex => B-cell antigen/BCR/CD79A/CD79B/Btk/LYN/BLNK
Where:
  B-cell antigen/BCR/CD79A/CD79B/Btk/LYN/BLNK = complex of B-cell antigen, BLNK, BCR, LYN, BTK, 2 CD79A, 2 CD79B
Leads to: step 10, step 3, step 13

Reaction 3
SHC/GRB2/SOS-1 => SHC/GRB2/SOS-1 {active}
Catalyst: B-cell antigen/BCR/CD79A/CD79B/Btk/LYN/BLNK
Where:
  SHC/GRB2/SOS-1 = complex of GRB2, SHC (SHC1), Sos1
  SHC/GRB2/SOS-1 {active} = complex of GRB2, SHC (SHC1), Sos1
Leads to: step 4

Reaction 4
RAS (HRAS) + gtp => RAS (HRAS) {active} + guanosine diphosphate
Catalyst: SHC/GRB2/SOS-1 {active}
Leads to: step 5

Reaction 5
RAF1 => RAF1 {active}
Catalyst: RAS (HRAS) {active}
Leads to: step 6

Reaction 6
MEK1 (MAP2K1) => MEK1 (MAP2K1) {active}
Catalyst: RAF1 {active}
Leads to: step 7

Reaction 7
ERK1 (MAPK3) => ERK1 (MAPK3) {active} [cytoplasm]
Catalyst: MEK1 (MAP2K1) {active}
Leads to: step 8

Reaction 8: Transport
ERK1 (MAPK3) {active} [cytoplasm] => ERK1 (MAPK3) {active} [nucleus]
Leads to: step 9

Reaction 9
c-JUN => c-JUN {active}
Compartment: nucleus
Catalyst: ERK1 (MAPK3) {active}
Inhibited by: CK-II (CSNK2A1)
Leads to: step 25

Reaction 10
PLC-gamma (PLCG1) => PLC-gamma (PLCG1) {active}
Catalyst: B-cell antigen/BCR/CD79A/CD79B/Btk/LYN/BLNK
Leads to: step 11

Reaction 11
PIP2 => IP3 + DAG
Catalyst: PLC-gamma (PLCG1) {active}
Leads to: step 22, step 12

Reaction 12: Transport
calcium => calcium [cytoplasm]
Catalyst: IP3
Leads to: step 22, step 26

Reaction 13
SYK => SYK {active}
Catalyst: B-cell antigen/BCR/CD79A/CD79B/Btk/LYN/BLNK
Leads to: step 14

Reaction 14
Vav (VAV1) => Vav (VAV1) {active}
Catalyst: SYK {active}
Leads to: step 15

Reaction 15
RAC1 => RAC1 {active}
Catalyst: Vav (VAV1) {active}
Leads to: step 16

Reaction 16
MEKK1 (MAP3K1) => MEKK1 (MAP3K1) {active}
Catalyst: RAC1 {active}
Leads to: step 17, step 19

Reaction 17
JNK (MAPK8) => JNK (MAPK8) {active}
Catalyst: MEKK1 (MAP3K1) {active}
Leads to: step 18

Reaction 18
c-JUN => c-JUN {active}
Compartment: nucleus
Catalyst: JNK (MAPK8) {active}
Leads to: step 25

Reaction 19
p38 (MAPK14) => p38 (MAPK14) {active}
Catalyst: MEKK1 (MAP3K1) {active}
Leads to: step 20

Reaction 20
c-JUN => c-JUN {active}
Compartment: nucleus
Catalyst: p38 (MAPK14) {active}
Leads to: step 25

Reaction 21: Transport
calcium [extracellular region] => calcium [cytoplasm]
Leads to: step 22, step 26

Reaction 22
PKC => PKC {active}
Catalyst: calcium [cytoplasm] | DAG
Where:
  PKC = any of PKC-alpha (PRKCA), PKC-beta (PRKCB)
  PKC {active} = any of PKC-alpha (PRKCA), PKC-beta (PRKCB)
Leads to: step 23

Reaction 23
ELK-1 (ELK1) => ELK-1 (ELK1) {active}
Compartment: nucleus
Catalyst: PKC {active}
Leads to: step 24, re-entry into mitotic cell cycle

Reaction 24
c-FOS => c-FOS {active}
Compartment: nucleus
Catalyst: ELK-1 (ELK1) {active}
Leads to: step 25

Reaction 25: Complex assembly
c-FOS {active} + c-JUN {active} => AP-1 {active}
Compartment: nucleus
Where:
  AP-1 {active} = complex of c-FOS, c-JUN
Leads to: re-entry into mitotic cell cycle

Reaction 26
CaM => CaM {active}
Catalyst: calcium [cytoplasm]
Where:
  CaM = any of Similar to CaM1, Similar to CaM2, CaM1, CaM2 (CAMK2B), CaM3, Similar to CaM3
  CaM {active} = any of Similar to CaM1, Similar to CaM2, CaM1, CaM2 (CAMK2B), CaM3, Similar to CaM3
Leads to: step 27

Reaction 27
Calcineurin => Calcineurin {active}
Catalyst: CaM {active}
Where:
  Calcineurin = complex of Calcineurin A alpha (PPP3CA), Calcineurin A gamma (PPP3CC), Calcineurin A beta (PPP3CB)
  Calcineurin {active} = complex of Calcineurin A alpha (PPP3CA), Calcineurin A gamma (PPP3CC), Calcineurin A beta (PPP3CB)
Leads to: step 28

Reaction 28
NFATc => NFATc {active}
Compartment: cytoplasm
Catalyst: Calcineurin {active}
Where:
  NFATc = any of NFATC1
  NFATc {active} = any of NFATC1
Leads to: step 29

Reaction 29: Transport
NFATc {active} [cytoplasm] => NFATc {active} [nucleus]
Leads to: re-entry into mitotic cell cycle

Genes (31): BCR, BLNK, BTK, CAMK2B, CD79A, CD79B, CSNK2A1, ELK1, FOS, GRB2, HRAS, JUN, LYN, MAP2K1, MAP3K1, MAPK14, MAPK3, MAPK8, NFATC1, PLCG1, PPP3CA, PPP3CB, PPP3CC, PRKCA, PRKCB, RAC1, RAF1, SHC1, SOS1, SYK, VAV1